Scart2 (MGI:MGI:2443685)
Organism: Mus musculus
Type: Gene Ontology causal activity model

Annotated activities:
- Scart2 has no recorded molecular function [no data found: GO_REF:0000015]
- Scart2 acts causally upstream of or within gamma-delta T cell lineage commitment (occurs in thymus) [direct assay: PMID 18641307]
- Scart2 acts causally upstream of or within interleukin-17 production [direct assay: PMID 18641307]
Other statements:
- Scart2 (located in external side of plasma membrane (part of gamma-delta T cell)) [direct assay: PMID 18641307]